Egli2004_ProlactinRhythmicSecretion (BioModels MODEL0912452142)

Publication: PMID 15033917

This a model from the article:
Rhythmic secretion of prolactin in rats: action of oxytocin coordinated by vasoactive intestinal polypeptide of suprachiasmatic nucleus origin.
Egli M, Bertram R, Sellix MT, Freeman ME. Endocrinology 2004 Jul;145(7):3386-94 15033917 ,
Abstract:
Prolactin (PRL) is secreted from lactotrophs of the anterior pituitary gland of rats in a unique pattern in response to uterine cervical stimulation (CS) during mating. Surges of PRL secretion occur in response to relief from hypothalamic dopaminergic inhibition and stimulation by hypothalamic releasing neurohormones. In this study, we characterized the role of oxytocin (OT) in this system and the involvement of vasoactive intestinal polypeptide (VIP) from the suprachiasmatic nucleus (SCN) in controlling OT and PRL secretion of CS rats. The effect of OT on PRL secretion was demonstrated in cultured lactotrophs showing simultaneous enhanced secretion rate and increased intracellular Ca(2+). Neurosecretory OT cells of the hypothalamic paraventricular nucleus that express VIP receptors were identified by using immunocytochemical techniques in combination with the retrogradely transported neuronal tracer Fluoro-Gold (iv injected). OT measurements of serial blood samples obtained from ovariectomized (OVX) CS rats displayed a prominent increase at the time of the afternoon PRL peak. The injection of VIP antisense oligonucleotides into the SCN abolished the afternoon increase of OT and PRL in CS-OVX animals. These findings suggest that VIP from the SCN contributes to the regulation of OT and PRL secretion in CS rats. We propose that in CS rats the regulatory mechanism(s) for PRL secretion comprise coordinated action of neuroendocrine dopaminergic and OT cells, both governed by the daily rhythm of VIP-ergic output from the SCN. This hypothesis is illustrated with a mathematical model.
This model was taken from the CellML repository and automatically converted to SBML.
The original model was: Egli M, Bertram R, Sellix MT, Freeman ME. (2004) - version02
The original CellML model was created by:
Lloyd, Catherine, May
The University of Auckland
The Bioengineering Institute


Rules and equations
- d(PRL)/dt = rP * 1 / (kD + DA) * (OT / (kO + OT))^2 - qP * PRL
- d(DA)/dt = qD * (DA_infinity - DA) - vD
- d(OT)/dt = rO * x / (kx + x) - (qO * OT + vO)
- vD = {vDbar if time >= 2 and time <= 4; otherwise 0}
- vO = {vObar if time >= 2 and time <= 4; otherwise 0}
- x = {51 if time >= 2 and time <= 4; 51 if time >= 16 and time <= 18; otherwise 1}

Parameters
PRL = 20 nanog ml; kD = 300 nanog ml; kO = 9 picog ml; rP = 300000 nanog ml hr; qP = 0.5 first order rate constant; DA = 20000 nanog ml; vDbar = 10000 nanog ml hr; DA_infinity = 20000 nanog ml; qD = 0.2 first order rate constant; OT = 25 picog ml; kx = 50 picog ml; vObar = 500 picog ml hr
rO = 1100 picog ml hr; qO = 1 first order rate constant